# Phosphatidylinositol N-acetylglucosaminyltransferase subunit GPI1 (GPI1, YGR216C, UniProt P53306)

Organism: Saccharomyces cerevisiae S288C
EC: 2.4.1.198
Location: Membrane; Multi-pass membrane protein (Potential)
General function: Involved in phosphatidylinositol N-acetylglucosaminyltransferase activity
Specific function: Part of the complex catalyzing the transfer of N- acetylglucosamine from UDP-N-acetylglucosamine to phosphatidylinositol, the first step of GPI biosynthesis

## Pathways
Glycosylphosphatidylinositol(GPI)-anchor biosynthesis (ec00563)

## Metabolites
1-Phosphatidyl-D-myo-inositol; Uridine diphosphate-N-acetylglucosamine; Uridine 5'-diphosphate

## Gene Ontology
Component: cell part; membrane part; intrinsic to membrane; integral to membrane
Function: transferase activity, transferring glycosyl groups; UDP-glycosyltransferase activity; acetylglucosaminyltransferase activity; phosphatidylinositol N-acetylglucosaminyltransferase activity; catalytic activity; transferase activity
Process: metabolic process; macromolecule metabolic process; macromolecule modification; protein modification process; protein amino acid lipidation; GPI anchor biosynthetic process

## References
PMID 8910381, PMID 9290212, PMID 9169869, PMID 15163411, PMID 16847258